Subunit: SHANK1
Organism: Homo sapiens

Complexes listed under this subunit:
- FBXO41 x4, SHANK1 x4 [PDB; PDB:8s1r]
- SHANK1 x2 [PDB; PDB:6yx1, PDB:6yx0, PDB:6ywz, PDB:6yx2, PDB:7a00]